RAB7B (Homo sapiens): relations recorded in Comparative Toxicogenomics Database
This database curates links between chemicals and genes. Its gene-to-gene pairs are inferred by rule, often only because both genes are linked to the same chemical, so the cited papers may not show a direct effect.

RAB7B has its expression controlled by INS [PMID 28628672]; NOG [PMID 27188386]; PSEN1 [PMID 33096116]; TGFB1 [PMID 30165855].
RAB7B is affected by 17beta-estradiol [PMID 30165855]; 3-isobutyl-1-methyl-7H-xanthine [PMID 28628672]; BKM120 [PMID 36139627]; FR900359 [PMID 37730182]; MeIQx [PMID 20816883]; aflatoxin B1 [PMID 22100608, 25378103]; aldehyde [PMID 25014914]; bisphenol A [PMID 27685785, 28628672, 30951980]; butanal [PMID 26079696]; cadmium atom [PMID 35301059]; cobalt dichloride [PMID 22941251, 24386269]; dexamethasone [PMID 28628672]; dorsomorphin [PMID 27188386]; hydroquinone [PMID 31256213]; indometacin [PMID 28628672]; niclosamide [PMID 36318118]; panobinostat [PMID 26272509, 27188386]; pentanal [PMID 26079696]; propanal [PMID 26079696]; silicon dioxide [PMID 25895662]; sodium arsenite [PMID 28595984, 29301061, 34032870]; sodium dodecyl sulfate [PMID 31734321]; sotorasib [PMID 36139627]; temozolomide [PMID 31758290]; trametinib [PMID 36139627].
RAB7B is affected by trichostatin A [PMID 24935251]; valproic acid [PMID 28001369]; vorinostat [PMID 26272509, 27188386].